hsa-miR-449c-5p
Homo sapiens, miRTarBase

Content: experimentally tested microRNA to target interactions; genes are those of the organism named

Repressed targets with strong evidence (3):
- ERBB2 (erb-b2 receptor tyrosine kinase 2): Luciferase reporter assay, Western blotting, qRT-PCR (site UUCGGCGCCAGCUGUGUGACUGCCUG); PMID 38351535
- MET (MET proto-oncogene, receptor tyrosine kinase): Luciferase reporter assay, qRT-PCR, Western blot (site 5'GAAUUAGAUACUUGUCACUGCCU3'); PMID 26141986
- MYC (MYC proto-oncogene, bHLH transcription factor): Luciferase reporter assay (site gauuuagccauaauguaaacugccuc, gauuuagccauaauguaaugacggac); PMID 23507140

Weak evidence from CLASH, PMID 23622248 (2):
KCND3, PLA2G4A

Weak evidence from HITS-CLIP, PMID 23313552 (1):
- RHOG (ras homolog family member G)

Weak evidence from HITS-CLIP, PMID 23824327 (5):
- DDA1 (DET1 and DDB1 associated 1)
- IRF2BPL (interferon regulatory factor 2 binding protein like)
- PURA (purine rich element binding protein A)
- ZNF451 (zinc finger protein 451)
- ZSCAN29 (zinc finger and SCAN domain containing 29)

Weak evidence from HITS-CLIP, PMID 24906430 (1):
- ITGA11 (integrin subunit alpha 11)

Weak evidence from HITS-CLIP, PMID 27418678 (3):
ZNF708, GABRB1, TESPA1

Weak evidence from HITS-CLIP, PMID 28735896 (1):
- RASSF4 (Ras association domain family member 4)

Weak evidence from PAR-CLIP, PMID 20371350 (4):
- RO60 (Ro60, Y RNA binding protein)
- PTAR1 (protein prenyltransferase alpha subunit repeat containing 1)
- VASN (vasorin)
- SLC29A1 (solute carrier family 29 member 1 (Augustine blood group))

Weak evidence from PAR-CLIP, PMID 21572407 (13):
- ORC4 (origin recognition complex subunit 4)
- GOLIM4 (golgi integral membrane protein 4)
- HIF1A (hypoxia inducible factor 1 subunit alpha)
- GXYLT2 (glucoside xylosyltransferase 2)
- MARVELD2 (MARVEL domain containing 2)
- IGF1R (insulin like growth factor 1 receptor)
- TENT4A (terminal nucleotidyltransferase 4A)
- EPM2AIP1 (EPM2A interacting protein 1)
- XIAP (X-linked inhibitor of apoptosis)
- ATXN1 (ataxin 1)
- UBXN2A (UBX domain protein 2A)
- HDGFL2 (HDGF like 2)
- EVI5L (ecotropic viral integration site 5 like)

Weak evidence from PAR-CLIP, PMID 22012620 (4):
- C18orf32 (chromosome 18 open reading frame 32)
- TBC1D1 (TBC1 domain family member 1)
- TGFBR2 (transforming growth factor beta receptor 2)
- ZNF582 (zinc finger protein 582)

Weak evidence from PAR-CLIP, PMID 22100165 (1):
- MFSD8 (major facilitator superfamily domain containing 8)

Weak evidence from PAR-CLIP, PMID 22291592 (19):
BAZ2A, ATP1B4, EBI3, TRIM73, ZNF546, TAGLN, TMEM151A, MAST3, SNX17, TRIM74, SHROOM2, PNMA8B, TNFAIP2, HOXC8, VTI1B, AGO1, MRPL12, RBL1, SLC2A13

Weak evidence from PAR-CLIP, PMID 23446348 (6):
- ARL5B (ARF like GTPase 5B)
- CXorf38 (chromosome X open reading frame 38)
- FERMT2 (FERM domain containing kindlin 2)
- MAP3K7 (mitogen-activated protein kinase kinase kinase 7)
- TMEM167A (transmembrane protein 167A)
- ZDHHC18 (zDHHC palmitoyltransferase 18)

Weak evidence from PAR-CLIP, PMID 23592263 (24):
- ANKRD42 (ankyrin repeat domain 42)
- ARHGAP1 (Rho GTPase activating protein 1)
- ARIH2 (ariadne RBR E3 ubiquitin protein ligase 2)
- ARPP19 (cAMP regulated phosphoprotein 19)
- BTG2 (BTG anti-proliferation factor 2)
- BTRC (beta-transducin repeat containing E3 ubiquitin protein ligase)
- CDK6 (cyclin dependent kinase 6)
- CNOT4 (CCR4-NOT transcription complex subunit 4)
- CTDNEP1 (CTD nuclear envelope phosphatase 1)
- EFNB1 (ephrin B1)
- ETF1 (eukaryotic translation termination factor 1)
- HIRIP3 (HIRA interacting protein 3)
- IFNLR1 (interferon lambda receptor 1)
- KCNJ11 (potassium inwardly rectifying channel subfamily J member 11)
- KCTD5 (potassium channel tetramerization domain containing 5)
- MALT1 (MALT1 paracaspase)
- MTDH (metadherin)
- PPP1R11 (protein phosphatase 1 regulatory inhibitor subunit 11)
- PRICKLE4 (prickle planar cell polarity protein 4)
- RPS19 (ribosomal protein S19)
- SPAM1 (sperm adhesion molecule 1)
- XRCC6 (X-ray repair cross complementing 6)
- ZNF264 (zinc finger protein 264)
- ZNF317 (zinc finger protein 317)

Weak evidence from PAR-CLIP, PMID 24398324 (4):
- CAMSAP2 (calmodulin regulated spectrin associated protein family member 2)
- GIGYF1 (GRB10 interacting GYF protein 1)
- LITAF (lipopolysaccharide induced TNF factor)
- XBP1P1 (X-box binding protein 1 pseudogene 1)

Weak evidence from PAR-CLIP, PMID 26701625 (19):
- ATXN1L (ataxin 1 like)
- CDCP1 (CUB domain containing protein 1)
- CERS2 (ceramide synthase 2)
- DYRK3 (dual specificity tyrosine phosphorylation regulated kinase 3)
- ESS2 (ess-2 spliceosome associated protein)
- JADE2 (jade family PHD finger 2)
- LPCAT2 (lysophosphatidylcholine acyltransferase 2)
- MAP4 (microtubule associated protein 4)
- MLLT1 (MLLT1 super elongation complex subunit)
- NFE2L1 (NFE2 like bZIP transcription factor 1)
- PEAK1 (pseudopodium enriched atypical kinase 1)
- PGAP4 (post-GPI attachment to proteins GalNAc transferase 4)
- POLR2F (RNA polymerase II, I and III subunit F)
- PRAG1 (PEAK1 related, kinase-activating pseudokinase 1)
- RAB11FIP4 (RAB11 family interacting protein 4)
- RBM23 (RNA binding motif protein 23)
- SAMD4B (sterile alpha motif domain containing 4B)
- ULBP2 (UL16 binding protein 2)
- YKT6 (YKT6 vesicular SNARE protein)

Weak evidence from PAR-CLIP, PMID 27292025 (4):
CYP27B1, NCOA4, NEURL4, POU4F1
